trans-sodium crocetinate
Mus musculus, Comparative Toxicogenomics Database, MeSH C487773

Interactions in context:
- trans-sodium crocetinate inhibits the reaction [cupric oxide results in increased expression of BAX mRNA] (PMID 25701151)
- trans-sodium crocetinate inhibits the reaction [cupric oxide results in decreased expression of BCL2 mRNA] (PMID 25701151)
- trans-sodium crocetinate inhibits the reaction [Lipopolysaccharides results in increased expression of CCL2 mRNA] (PMID 21925167)
- trans-sodium crocetinate inhibits the reaction [cupric oxide results in decreased expression of GPX1 mRNA] (PMID 25701151)
- trans-sodium crocetinate inhibits the reaction [cupric oxide results in decreased expression of GPX4 mRNA] (PMID 25701151)
- trans-sodium crocetinate inhibits the reaction [Lipopolysaccharides results in increased expression of IL6 mRNA] (PMID 21925167)
- trans-sodium crocetinate inhibits the reaction [Lipopolysaccharides results in increased activity of MPO protein] (PMID 21925167)
- trans-sodium crocetinate inhibits the reaction [Lipopolysaccharides results in increased activity of RELA protein] (PMID 21925167)
- trans-sodium crocetinate inhibits the reaction [cupric oxide results in decreased expression of SOD1 mRNA] (PMID 25701151)
- trans-sodium crocetinate inhibits the reaction [cupric oxide results in decreased expression of SOD2 mRNA] (PMID 25701151)
- trans-sodium crocetinate inhibits the reaction [Lipopolysaccharides results in increased expression of TNF mRNA] (PMID 21925167)

Effects on cell and tissue processes:
- trans-sodium crocetinate inhibits the reaction [cupric oxide results in decreased glutathione derivative biosynthetic process], in Hippocampus, Neurons, Cell Line, Transformed (PMID 25701151)
- trans-sodium crocetinate inhibits the reaction [cupric oxide results in decreased glutathione metabolic process], in Hippocampus, Neurons, Cell Line, Transformed (PMID 25701151)
- trans-sodium crocetinate inhibits the reaction [[cupric oxide results in decreased glutathione metabolic process] which results in decreased abundance of Glutathione], in Hippocampus, Neurons, Cell Line, Transformed (PMID 25701151)
- trans-sodium crocetinate inhibits the reaction [cupric oxide results in increased positive regulation of apoptotic process], in Hippocampus, Neurons, Cell Line, Transformed (PMID 25701151)
- trans-sodium crocetinate inhibits the reaction [cupric oxide results in decreased positive regulation of glutathione peroxidase activity], in Hippocampus, Neurons, Cell Line, Transformed (PMID 25701151)
- trans-sodium crocetinate inhibits the reaction [cupric oxide results in increased positive regulation of reactive oxygen species biosynthetic process], in Hippocampus, Neurons, Cell Line, Transformed (PMID 25701151)
- trans-sodium crocetinate inhibits the reaction [cupric oxide results in decreased positive regulation of superoxide dismutase activity], in Hippocampus, Neurons, Cell Line, Transformed (PMID 25701151)
